OptFlux repository model iVW583: Arginine and proline metabolism
Organism: an organism that the file does not name
30 reactions and 29 genes.

- CAP + ORN <-> CITR + PI in the cytoplasm. ornithine carbamoyltransferase (EC 2.1.3.3), encoded by Contig1784.orf3.
- AKG + ORN <-> GLU + GLUGSAL in the cytoplasm. ornithine-oxo-acid transaminase (EC 2.6.1.13), encoded by Contig1564.orf4.
- AKG + ORN <-> GLU + GLUGSAL in the cytoplasm. ornithine-oxo-acid transaminase (EC 2.6.1.13), encoded by Contig1386.orf3.
- AKG + ORN <-> GLU + GLUGSAL in the cytoplasm. ornithine-oxo-acid transaminase (EC 2.6.1.13), encoded by Contig1476.orf6.
- AKG + ORN <-> GLU + GLUGSAL in the cytoplasm. ornithine-oxo-acid transaminase (EC 2.6.1.13), encoded by Contig1784.orf2.
- AKG + ORN <-> GLU + GLUGSAL in the cytoplasm. ornithine-oxo-acid transaminase (EC 2.6.1.13), encoded by Contig1888.orf2.
- AKG + ORN <-> GLU + GLUGSAL in the cytoplasm. ornithine-oxo-acid transaminase (EC 2.6.1.13), encoded by Contig1985.orf5.
- AKG + ORN <-> GLU + GLUGSAL in the cytoplasm. ornithine-oxo-acid transaminase (EC 2.6.1.13), encoded by Contig2053.orf12.
- AKG + ORN <-> GLU + GLUGSAL in the cytoplasm. ornithine-oxo-acid transaminase (EC 2.6.1.13), encoded by Contig2093.orf9.
- GLUGSAL + NAD -> GLU + NADH in the cytoplasm. 1-pyrroline-5-carboxylate dehydrogenase (EC 1.5.1.12), encoded by Contig1562.orf2.
- GLUGSAL + NAD -> GLU + NADH in the cytoplasm. 1-pyrroline-5-carboxylate dehydrogenase (EC 1.5.1.12), encoded by Contig1569.orf2.
- GLUGSAL + NAD -> GLU + NADH in the cytoplasm. 1-pyrroline-5-carboxylate dehydrogenase (EC 1.5.1.12), encoded by Contig1737.orf2.
- GLUGSAL + NAD -> GLU + NADH in the cytoplasm. 1-pyrroline-5-carboxylate dehydrogenase (EC 1.5.1.12), encoded by Contig1987.orf2.
- GLUGSAL + NAD -> GLU + NADH in the cytoplasm. 1-pyrroline-5-carboxylate dehydrogenase (EC 1.5.1.12), encoded by Contig2064.orf6.
- GLUGSAL + NAD -> GLU + NADH in the cytoplasm. 1-pyrroline-5-carboxylate dehydrogenase (EC 1.5.1.12), encoded by Contig2139.orf34.
- GLUGSAL + NAD -> GLU + NADH in the cytoplasm. 1-pyrroline-5-carboxylate dehydrogenase (EC 1.5.1.12), encoded by Contig1493.orf3.
- GLUGSAL <-> P5C in the cytoplasm. spontaneous, spontaneous (no gene).
- NADH + NADPH + P5C <-> NAD + NADP + PRO in the cytoplasm. pyrroline-5-carboxylate reductase (EC 1.5.1.2), encoded by Contig1890.orf1.
- GBAD -> GBAT + NH3 in the cytoplasm. amidase (EC 3.5.1.4), encoded by Contig854.orf3.
- GBAD -> GBAT + NH3 in the cytoplasm. amidase (EC 3.5.1.4), encoded by Contig1605.orf1.
- GBAD -> GBAT + NH3 in the cytoplasm. amidase (EC 3.5.1.4), encoded by Contig1757.orf2.
- GBAD -> GBAT + NH3 in the cytoplasm. amidase (EC 3.5.1.4), encoded by Contig1952.orf8.
- GBAD -> GBAT + NH3 in the cytoplasm. amidase (EC 3.5.1.4), encoded by Contig2004.orf5.
- GBAD -> GBAT + NH3 in the cytoplasm. amidase (EC 3.5.1.4), encoded by Contig2025.orf2.
- GBAD -> GBAT + NH3 in the cytoplasm. amidase (EC 3.5.1.4), encoded by Contig2055.orf3.
- GBAD -> GBAT + NH3 in the cytoplasm. amidase (EC 3.5.1.4), encoded by Contig2065.orf11.
- GBAD -> GBAT + NH3 in the cytoplasm. amidase (EC 3.5.1.4), encoded by Contig2133.orf29.
- GBAD -> GBAT + NH3 in the cytoplasm. amidase (EC 3.5.1.4), encoded by Contig2149.orf2.
- AGMATINE -> PTRSC + UREA in the cytoplasm. agmatinase (EC 3.5.3.11), encoded by Contig1938.orf8.
- ARG -> CITR + NH3 in the cytoplasm. arginine deiminase (EC 3.5.3.6), encoded by Contig2129.orf19.

Genes: Contig1562.orf2, Contig1569.orf2, Contig1737.orf2, Contig1987.orf2, Contig2064.orf6, Contig2139.orf34, Contig1493.orf3, Contig1890.orf1, Contig1784.orf3, Contig1564.orf4, Contig1386.orf3, Contig1476.orf6, Contig1784.orf2, Contig1888.orf2, Contig1985.orf5, Contig2053.orf12, Contig2093.orf9, Contig854.orf3, Contig1605.orf1, Contig1757.orf2, Contig1952.orf8, Contig2004.orf5, Contig2025.orf2, Contig2055.orf3, Contig2065.orf11, Contig2133.orf29, Contig2149.orf2, Contig1938.orf8, Contig2129.orf19